Reaction: acetyl-CoA (MNXM1104266) + Saturated-Fatty-Acyl-CoA (MNXM728071) = 3-KETOACYL-COA (MNXM484281) + CoA (MNXM727276)
Not balanced or not checked.

The same reaction in each source database:
- ModelSEED: Acetyl-CoA + Saturated-Fatty-Acyl-CoA = CoA + 3-KETOACYL-COA

Names: 3-ketothiolase; 2-methylacetoacetyl-CoA thiolase [misleading]; 3-ketoacyl CoA thiolase; 3-ketoacyl coenzyme A thiolase; 3-ketoacyl thiolase; 3-ketoacyl-CoA thiolase; 3-oxoacyl-CoA thiolase; 3-oxoacyl-coenzyme A thiolase; 6-oxoacyl-CoA thiolase; Beta-ketothiolase; KAT; KETOACYLCOATHIOL-RXN.c; acetoacetyl-CoA beta-ketothiolase; acetyl-CoA C-acyltransferase; acetyl-CoA acyltransferase; acyl-CoA:acetyl-CoA C-acyltransferase; beta-ketoacyl coenzyme A thiolase; beta-ketoacyl-CoA thiolase; beta-ketoadipyl coenzyme A thiolase; beta-ketoadipyl-CoA thiolase; beta-ketothiolase; ketoacyl-CoA acyltransferase; ketoacyl-coenzyme A thiolase; long-chain 3-oxoacyl-CoA thiolase; oxoacyl-coenzyme A thiolase; pro-3-ketoacyl-CoA thiolase; thiolase I; KETOACYLCOATHIOL-RXN.m; KETOACYLCOATHIOL-RXN.x; KETOACYLCOATHIOL-RXN.e
EC numbers: 2.3.1.16 (acetyl-CoA C-acyltransferase)
Source identifiers: ModelSEED rxn19961, ModelSEED rxn19966, ModelSEED rxn19978, ModelSEED rxn38161
MetaNetX MNXR175530
